Gibberellin A53 aldehyde (cpd08703) in ModelSEED biochemistry

formula C20H27O4, charge -1, mass 331.0; SMILES C=C1C[C@]23C[C@@]1(O)CC[C@H]2[C@]1(C)CCC[C@@](C)(C(=O)[O-])[C@H]1[C@@H]3C=O; InChIKey DHEPJQQWDJWPJY-XQIDNCIUSA-M

KEGG C11905

Formed in:
- Gibberellin A12 aldehyde <=> Gibberellin A53 aldehyde (rxn04201)
Consumed in:
- Gibberellin A53 aldehyde => Gibberellin A53 (rxn04213)